A compound

## Properties
- Formula: C35H32MgN4O5
- Exact mass: 612.2223
- Mol weight: 612.96

## Reactions
- 13(1)-Hydroxy-magnesium-protoporphyrin IX 13-monomethyl ester + NADPH + H+ + Oxygen <=> this compound + NADP+ + 2 H2O (R06266, EC 1.14.13.81)
- this compound + NADPH + H+ + Oxygen <=> Divinylprotochlorophyllide + NADP+ + 2 H2O (R06267, EC 1.14.13.81)
- 13(1)-Hydroxy-magnesium-protoporphyrin IX 13-monomethyl ester + S-Adenosyl-L-methionine <=> this compound + 5'-Deoxyadenosine + L-Methionine (R06269, EC 1.21.98.3)
- this compound + S-Adenosyl-L-methionine <=> Divinylprotochlorophyllide + 5'-Deoxyadenosine + L-Methionine (R06270, EC 1.21.98.3)

## Pathways
- Porphyrin metabolism (map00860)
- Biosynthesis of secondary metabolites (map01110)

This compound is 13(1)-Oxo-magnesium-protoporphyrin IX 13-monomethyl ester.
KEGG compound C11830
Also called: 13(1)-Oxo-Mg-protoporphyrin IX 13-monomethyl ester

## Cross-references
- PubChem: 13994
- ChEBI: 15433
